Structure and PTMs of PD-L1 (phosphorylation, glycosylation and ubiquitination): Presented here is a schematic diagram that illustrates the functional domains of PD-L1 as well as its diverse PTMs
Post-translational modifications of immune checkpoints: unlocking new potentials in cancer immunotherapy. Qiongjie Hu, et al. Exp Hematol Oncol. 2025;14(NA). PMC11907956, F4

Structure and PTMs of PD-L1 (phosphorylation, glycosylation and ubiquitination): Presented here is a schematic diagram that illustrates the functional domains of PD-L1 as well as its diverse PTMs. PD-L1 is composed of two extracellular immunoglobulin-like domains, a transmembrane (TM) region, and an intracellular domain (ICD), and is regulated by multiple PTMs, including N-glycosylation (G, yellow hexagons), phosphorylation (P, orange circles), and ubiquitination (Ub, red circles). The corresponding modified amino acid residues, upstream regulators, and the outcomes of each post-translational modification are indicated in the figure. PD-L1 can be phosphorylated by GSK3α, GSK3β, NEK2, AMPK, and JAK1. STT3, B3GNT3, GLT1D1, EGF and FKBP51s can promote the glycosylation of PD-L1. PD-L1 can be polyubiquitinated by E3 ubiquitin ligases β-TRCP, SPOP, TRIM21, STUB1, TNFAIP3, HRD1, ARIH1, NEDD4, RNF125, and MARCH8. PD-L1 can be deubiquitinated by deubiquitinating enzymes CSN5, OTUB1, USP5, USP7, USP8, USP9X, USP21, and USP22. GSK3β, CDK4, Caspase8, Trimethoxyflavone, and GSK3α, as the corresponding upstream pathways, can promote the ubiquitination of PD-L1 mediated by the corresponding E3 ubiquitin ligases, while CDK5 and CMTM 6 respectively inhibit the ubiquitination of PD-L1 mediated by TRIM21 and STUB1. GSK3 Glycogen synthase kinase 3, STAT3 Signal Transducer and Activator of Transcription 3, JAK1 Janus kinase 1, AMPK AMP-activated protein kinase, IL-6 Interleukin-6, B3GNT3 β-1,3-N-acetylglucosaminyltransferase 3, EMT Epithelial—Mesenchymal Transition, β-TRCP β-transducin repeat-containing protein, SPOP Speckle-type POZ protein, TRIM21 Tripartite Motif Containing 21, STUB1 STIP1 homology and U-Box containing protein 1, TNFAIP3 Tumor necrosis factor-α-induced protein 3, HRD1 HMG-CoA reductase degradation 1, ARIH1 Ariadne RBR E3 ubiquitin protein ligase 1, NEDD4 Neural precursor cell expressed, developmentally down-regulated 4, RNF125 Ring Finger Protein 125, MARCH8 Membrane-Associated Ring Finger (C3HC4) 8, CSN5 COP9 signalosome subunit 5, OTUB1 Ovarian tumor domain-containing ubiquitin aldehyde-binding protein 1, USP Ubiquitin Specific Protease, CDK Cyclin Dependent Kinase, Caspase Cysteine-aspartic acid proteas

Automatic matches of the figure's words to Homo sapiens gene names (unchecked): NEK2, GSK3A, EGF, GSK3B, JAK1, B3GNT3, CDK4, SPOP, TRIM21, CMTM6, ARIH1, NEDD4, RNF125, GLT1D1, OTUB1, USP7, USP8, USP9X, USP21, USP22
